Pathway: 7,8-dihydroneopterin triphosphate biosynthesis
Organism: Pseudomonas putida (strain ATCC 700007 / DSM 6899 / JCM 31910 / BCRC 17059 / LMG 24140 / F1)

Class: Cofactor biosynthesis

Sub-pathway: 7,8-dihydroneopterin triphosphate from GTP
Step 1 of 1: GTP cyclohydrolase FolE2, gene folE2 (Pput_2420), UniProt A5W348, EC 3.5.4.16
  GTP + H2O = 7,8-dihydroneopterin 3'-triphosphate + formate + H(+) [RHEA:17473]
  Evidence for the pathway: by sequence model
